Possible Homo sapiens genes, matched automatically to the figure's text: MAPKAP1, BUB1B, ZNF143, PRDX2, GNAL, GNAS, TXN, CHEK1

Caption: The Hog1 SAPK pathway in Candida albicans. Both the signaling proteins that regulate Hog1 and the downstream responses are shown. See text for details. Those proteins circled in red are required for C. albicans virulence, whereas Ypd1 circled in green promotes virulence upon inactivation.
Paper: Stress-Activated Protein Kinases in Human Fungal Pathogens. Alison M. Day, et al. Front Cell Infect Microbiol. 2019;9:261. PMC6652806, F2
Pathway figure: The Hog1 SAPK pathway in Candida albicans
